a (2E)-enoyl fatty acid + ATP + H(+) = a (2E)-2-fatty-enoyl-AMP + diphosphate
Rhea reaction RHEA:74915

Left side:
- a (2E)-enoyl fatty acid [(2E)-enoyl fatty acid anion]: CHEBI:194103; formula C3H2O2R, charge -1; SMILES */C=C/C(=O)[O-]
- ATP [ATP(4−)]: CHEBI:30616; formula C10H12N5O13P3, charge -4; SMILES Nc1ncnc2c1ncn2[C@@H]1O[C@H](COP(=O)([O-])OP(=O)([O-])OP(=O)([O-])[O-])[C@@H](O)[C@H]1O
- H(+) [hydron]: CHEBI:15378; formula H, charge 1; SMILES [H+]
Right side:
- a (2E)-2-fatty-enoyl-AMP [(2E)-2-fatty-enoyladenylate(1−)]: CHEBI:194106; formula C13H14N5O8PR, charge -1; SMILES */C=C/C(=O)OP(=O)([O-])OC[C@H]1O[C@@H](n2cnc3c(N)ncnc32)[C@H](O)[C@@H]1O
- diphosphate [diphosphate(3−)]: CHEBI:33019; formula HO7P2, charge -3; SMILES O=P([O-])([O-])OP(=O)([O-])O
Reaction SMILES (left to right): */C=C/C(=O)[O-].NC1=NC=NC2=C1N=CN2[C@@H]1O[C@H](COP(=O)([O-])OP(=O)([O-])OP(=O)([O-])[O-])[C@@H](O)[C@H]1O.[H+]>>*/C=C/C(=O)OP(=O)([O-])OC[C@H]1O[C@@H](N2C=NC3=C2N=CN=C3N)[C@H](O)[C@@H]1O.O=P([O-])([O-])OP(=O)([O-])O
Status: approved, chemically balanced.
Cross-references: MetaCyc RXN-23243
Comment: RHEA:74915 part of RHEA:74911
Specific form of: a carboxylate + ATP + H(+) = an acyl-AMP + diphosphate (RHEA:56896)
General form of 1 reaction(s):
- (2E)-2-butenoate + ATP + H(+) = (2E)-but-2-enoyl-AMP + diphosphate (RHEA:74903)

Enzymes curated in Swiss-Prot (4 proteins, 4 organisms):
- Mycobacterium marinum (strain ATCC BAA-535 / M): mmaC, Fatty acid--[acyl-carrier-protein] ligase MmaC (B2HKM1; physiological direction left-to-right; curator inference; PMID:28634299)
- Mycobacterium tuberculosis (strain ATCC 25618 / H37Rv): fadD10, Medium/long-chain-fatty-acid--[acyl-carrier-protein] ligase FadD10 (P9WQ55; physiological direction left-to-right; by similarity)
- Mycobacterium tuberculosis (strain CDC 1551 / Oshkosh): fadD10, Medium/long-chain-fatty-acid--[acyl-carrier-protein] ligase FadD10 (P9WQ54; physiological direction left-to-right; by similarity)
- Streptomyces coeruleorubidus: scoC, Fatty acid--[acyl-carrier-protein] ligase ScoC (P0DX14; physiological direction left-to-right; curator inference; PMID:28634299)

Literature: PMID:28634299
